Organism: Synechocystis sp. (strain ATCC 27184 / PCC 6803 / Kazusa)

Member: N-acetylmuramic acid 6-phosphate etherase, gene murQ (sll0861), UniProt P73585, EC 4.2.1.126
  N-acetyl-D-muramate 6-phosphate + H2O = N-acetyl-D-glucosamine 6-phosphate + (R)-lactate [RHEA:26410]
  Function: Specifically catalyzes the cleavage of the D-lactyl ether substituent of MurNAc 6-phosphate, producing GlcNAc 6-phosphate and D-lactate.
  Evidence for the pathway: by sequence model

Pathway: N-acetylmuramate degradation (amino-sugar metabolism) in Synechocystis sp. (strain ATCC 27184 / PCC 6803 / Kazusa).
